SMRT complex

Organism: Homo sapiens

Subunits
G protein pathway suppressor 2 (GPS2, UniProt Q13227). Suppresses G-protein- and mitogen-activated protein kinase-mediated signal transduction.
Histone deacetylase 3 (HDAC3, UniProt O15379), EC 3.5.1.98. Responsible for the deacetylation of lysine residues on the N-terminal part of the core histones (H2A, H2B, H3 and H4). Histone deacetylation gives a tag for epigenetic repression and plays an important role in transcriptional regulation, cell cycle progression and developmental events. Histone deacetylases act via the formation of large multiprotein complexes. Probably participates in the regulation of transcription through its binding to the zinc-finger transcription factor YY1; increases YY1 repression activity. Required to repress transcription of the POU1F1 transcription factor
Nuclear receptor corepressor 2 (NCOR2, UniProt Q9Y618). Mediates the transcriptional repression activity of some nuclear receptors by promoting chromatin condensation, thus preventing access of the basal transcription. Isoform 1 and isoform 5 have different affinities for different nuclear receptors
F-box-like/WD repeat-containing protein TBL1X (TBL1X, UniProt O60907). F-box-like protein involved in the recruitment of the ubiquitin/19S proteasome complex to nuclear receptor-regulated transcription units. Plays an essential role in transcription activation mediated by nuclear receptors. Probably acts as integral component of corepressor complexes that mediates the recruitment of the 19S proteasome complex, leading to the subsequent proteasomal degradation of transcription repressor complexes, thereby allowing cofactor exchange.
F-box-like/WD repeat-containing protein TBL1XR1 (TBL1XR1, UniProt Q9BZK7). F-box-like protein involved in the recruitment of the ubiquitin/19S proteasome complex to nuclear receptor-regulated transcription units. Plays an essential role in transcription activation mediated by nuclear receptors. Probably acts as integral component of the N-Cor corepressor complex that mediates the recruitment of the 19S proteasome complex, leading to the subsequent proteasomal degradation of N-Cor complex, thereby allowing cofactor exchange, and transcription activation.